# Chitobiose Degradation (SMP0002056, PW002042)

Organism: Escherichia coli
Category: Metabolite Pathway / Metabolic

## Summary
Diacetylchitobiose (also known as N,N'-diacetylchitobiose and chitobiose) is a sole source of carbon for E.coli. PTS system mannitol-specific EIICBA component facilitates the imports of diacetylchitobiose as well as the phosphorylation to diacetylchitobiose 6'-phosphate. Later on, diacetylchitobiose 6'-phosphate is hydrolyzed to N-monoacetylchitobiose 6'-phosphate, which also produce acetic acid. N-monoacetylchitobiose 6'-phosphate undergoes further hydrolyzation to form N-Acetyl-D-Glucosamine 6-Phosphate and glucosamine by monoacetylchitobiose-6-phosphate hydrolase.

## Reactions and transport
1. Diacetylchitobiose [Periplasmic Space] + HPr - phosphorylated [Cytosol] => Diacetylchitobiose-6-phosphate [Cytosol] + HPr [Cytosol]; catalyst: mannitol PTS permease (mtlA) in Inner Membrane; EC 2.7.1.69
2. Water + Diacetylchitobiose-6-phosphate => N'-monoacetylchitobiose-6'-phosphate + Acetic acid; catalyst: chito-oligosaccharide deacetylase (chbG); EC 3.5.1.105
3. Water + N'-monoacetylchitobiose-6'-phosphate => N-Acetyl-D-Glucosamine 6-Phosphate + Glucosamine; catalyst: monoacetylchitobiose-6-phosphate hydrolase (chbF); EC 3.2.1.86

## Linked pathways
N-Acetylneuraminate, N-Acetylmannosamine, and N-Acetylglucosamine Degradation (SMP0002044) via N-Acetyl-D-Glucosamine 6-Phosphate

## Proteins
PTS system mannitol-specific EIICBA component (mtlA, P00550); 6-phospho-beta-glucosidase (chbF, P17411); chito-oligosaccharide deacetylase (chbG, P37794); Phosphocarrier protein HPr (ptsH, P0AA04)

## Metabolites
Acetic acid; Diacetylchitobiose; Diacetylchitobiose-6-phosphate; Glucosamine; N'-monoacetylchitobiose-6'-phosphate; N-Acetyl-D-Glucosamine 6-Phosphate; Water

## References
PMID 9405618, PMID 8121401, PMID 9097039, PMID 9278503, PMID 2179047, PMID 2457575, PMID 2411636, PMID 2960675, PMID 1946374, PMID 6309813, PMID 8041620